Organism: Homo sapiens

Regulation collected from pathway and interaction resources:
ADRB2 (Beta-2 adrenergic receptor) acts on [this gene product] [Cellinker, HINT; PMID 24561123, 28298427]
OPRM1 (Mu-type opioid receptor) acts on [this gene product] [Cellinker, HINT, IntAct, Lit-BM-17; PMID 23840749, 28298427]
SIK1 (Serine/threonine-protein kinase SIK1) acts on [this gene product] [HPRD, PhosphoPoint, SPIKE; PMID 9920726, 16189514]
CALM1 (Calmodulin-1) inhibits [this gene product] [CA1, Cui2007, Wang; PMID 10944231]
CALM2 (Calmodulin-2) inhibits [this gene product] [CA1, Cui2007, Wang; PMID 10944231]
CALM3 (Calmodulin-3) inhibits [this gene product] [CA1, Cui2007, Wang; PMID 10944231]
KCNB1 (Potassium voltage-gated channel subfamily B member 1) activates [this gene product] [BioGRID, SIGNOR; PMID 29941597]
KCNB2 (Potassium voltage-gated channel subfamily B member 2) activates [this gene product] [SIGNOR; PMID 29941597]
AR (Androgen receptor) induces transcription of [this gene product] [DoRothEA-A, DoRothEA-reviews, HTRIdb, DoRothEA confidence A; PMID 17721441, 20610535]
FOXP3 (Forkhead box protein P3) regulates transcription of [this gene product] [HTRIdb; PMID 20554955]
hsa-miR-130a-5p targets the mRNA of [this gene product] [miRTarBase; PMID 31920104]
Binding partners, no direction known: APOD [HINT, HuRI, InnateDB, IntAct; PMID 25910212, 25416956, 32296183]; CAMK2A [CA1, Cui2007, Wang; PMID 8876242]; CFTR [HINT, IntAct; PMID 26618866, 35156780]; EGFR [IntAct, Lit-BM-17; PMID 20029029, 31980649, 23956138]; OSBP [ELM, HINT, HPRD, IntAct, Lit-BM-17; PMID 12727870, 15212954, 20178991, 12023275, 25681634, 26496610, 29997244, 33961781, 35271311, 32814053]; OSBP2 [ELM, HINT; PMID 15212954, 33961781, 35271311]; OSBPL2 [ELM, HINT, IntAct; PMID 15212954, 25681634, 33961781]; OSBPL6 [ELM, HINT; PMID 15212954, 17804640, 26496610, 33961781, 35271311]; OSBPL9 [ELM, HINT, Lit-BM-17; PMID 15212954, 17804640, 19615732, 33961781, 35271311, 25681634, 26496610]; PGRMC2 [HINT, HuRI, IntAct; PMID 35271311, 32296183]; RAB3GAP1 [ELM, HINT; PMID 22276202, 24885147, 25612670, 33961781, 35271311]; RB1CC1 [ELM, HINT; PMID 29628370, 33961781, 35271311]; RMDN2 [HINT, HuRI, IntAct; PMID 33961781, 35271311, 32296183]; RMDN3 [HINT, IntAct, Lit-BM-17; PMID 26496610, 33961781, 35271311, 21900206]; RSAD2 [HINT, IntAct, Lit-BM-17; PMID 21957124, 22045669]; STARD3 [ELM, HINT, LMPID, Lit-BM-17; PMID 24105263, 33124732]; STARD3NL [ELM, LMPID, Lit-BM-17; PMID 24105263, 29858488]; USP20 [HINT, HuRI, InnateDB, IntAct; PMID 19615732, 33961781, 32296183]; VAMP1 [HPRD, SPIKE; PMID 9657962, 16189514]; VAMP2 [BioGRID, HPRD, SPIKE; PMID 9657962, 16189514]; [this gene product] [HINT, HPRD; PMID 32734583, 33124732, 9920726]; VAPB [BioGRID, HINT, IntAct; PMID 9920726, 16227268, 26496610, 33961781, 35271311]; VPS13A [ELM, HINT; PMID 26898182, 30741634, 33961781, 35271311]; WDR44 [ELM, HINT; PMID 24885147, 33961781, 35271311]; YIF1A [HINT, IntAct; PMID 23736259, 26496610]; ZFYVE27 [ELM, HINT, IntAct; PMID 19289470, 33961781, 35271311]

Intercellular roles and location: adhesion, cell adhesion, intracellular, plasma membrane, tight junction, transmembrane, transmembrane predicted

Target: VAPA
Identifier: Q9P0L0
Protein name: Vesicle-associated membrane protein-associated protein A